Pathway: glycerophospholipid metabolism
Organism: Listeria innocua serovar 6a (strain ATCC BAA-680 / CLIP 11262)

Class: Membrane lipid metabolism

Member: Glycerol-3-phosphate dehydrogenase [NAD(P)+], gene gpsA (lin2050), UniProt Q92A72, EC 1.1.1.94
  dihydroxyacetone phosphate + NADH + H(+) => sn-glycerol 3-phosphate + NAD(+) [RHEA:11092]
  dihydroxyacetone phosphate + NADPH + H(+) => sn-glycerol 3-phosphate + NADP(+) [RHEA:11096]
  Location: Cytoplasm
  Evidence for the pathway: by sequence model
Member: Heptaprenylglyceryl phosphate synthase, gene pcrB (lin1872), UniProt Q92AP8, EC 2.5.1.n9
  sn-glycerol 1-phosphate + all-trans-heptaprenyl diphosphate = 3-heptaprenyl-sn-glycero-1-phosphate + diphosphate [RHEA:33495]
  Cofactors: Mg(2+)
  Evidence for the pathway: by sequence model
